ZDB-PUB-190811-5 neural tube development
Organism: Danio rerio
Type: Gene Ontology causal activity model
Gene products: neo1a, rgma

Activities:
1. activity of rgma [mutant phenotype: PMID 31399534]
   is causally upstream of, positive effect (+) step 4 (membrane protein intracellular domain proteolysis) [mutant phenotype: PMID 31399534]; step 2 (neo1a activity) [mutant phenotype: PMID 31399534]

2. activity of neo1a [mutant phenotype: PMID 31399534]
   is causally upstream of or within step 3 (cell morphogenesis) [mutant phenotype: PMID 31399534]

3. cell morphogenesis
   part of: neural rod formation [PMID 31399534]
   results in morphogenesis of: neuroepithelial cell [PMID 31399534]

4. membrane protein intracellular domain proteolysis
   input: neo1a [PMID 31399534]